MNXR101925: Active co2 transporter facilitator (periplasm)

Reaction: 3 PMF (MNXM01) [side 1] + hydrogencarbonate (MNXM1094693) [side 2] + Plastoquinol (MNXM145595) [side 1] + NADP(+) (MNXM5) [side 2] = 3 PMF (MNXM01) [side 2] + CO2 (MNXM13) [side 1] + Plastoquinone (MNXM145596) [side 1] + NADPH (MNXM738702) [side 2] + H2O (WATER) [side 2]
Not balanced or not checked. Transport between compartments.

The same reaction in each source database:
- BiGG NDH1_4pp (Active co2 transporter facilitator (periplasm)): Bicarbonate [cytosol] + Nicotinamide adenine dinucleotide phosphate [cytosol] + 3 H+ [periplasm] + Plastoquinol [periplasm] = 3 H+ [cytosol] + H2O H2O [cytosol] + Nicotinamide adenine dinucleotide phosphate - reduced [cytosol] + CO2 CO2 [periplasm] + Plastoquinone [periplasm]
